L-valine biosynthesis in Yersinia pseudotuberculosis serotype O:1b (strain IP 31758)

Class: Amino-acid biosynthesis

Sub-pathway: L-valine from pyruvate
Step 2 of 4: Ketol-acid reductoisomerase (NADP(+)), gene ilvC (YpsIP31758_0163), UniProt A7FD32, EC 1.1.1.86
  (2R)-2,3-dihydroxy-3-methylbutanoate + NADP(+) = (2S)-2-acetolactate + NADPH + H(+) [RHEA:22068]
  (2R,3R)-2,3-dihydroxy-3-methylpentanoate + NADP(+) = (S)-2-ethyl-2-hydroxy-3-oxobutanoate + NADPH + H(+) [RHEA:13493]
  Cofactors: Mg(2+)
  Function: Involved in the biosynthesis of branched-chain amino acids (BCAA). Catalyzes an alkyl-migration followed by a ketol-acid reduction of (S)-2-acetolactate (S2AL) to yield (R)-2,3-dihydroxy-isovalerate. In the isomerase reaction, S2AL is rearranged via a Mg-dependent methyl migration to produce 3-hydroxy-3-methyl-2-ketobutyrate (HMKB). In the reductase reaction, this 2-ketoacid undergoes a metal-dependent reduction by NADPH to yield (R)-2,3-dihydroxy-isovalerate.
  Evidence for the pathway: by sequence model
Step 3 of 4: Dihydroxy-acid dehydratase, gene ilvD (YpsIP31758_0157), UniProt A7FD26, EC 4.2.1.9
  (2R)-2,3-dihydroxy-3-methylbutanoate => 3-methyl-2-oxobutanoate + H2O [RHEA:24809]
  (2R,3R)-2,3-dihydroxy-3-methylpentanoate => (S)-3-methyl-2-oxopentanoate + H2O [RHEA:27694]
  Cofactors: [2Fe-2S] cluster, Mg(2+)
  Evidence for the pathway: by sequence model
